Organism: Homo sapiens
Category: Drug Action

Compounds and other labels in the diagram:
Tigecycline

Pathway: Tigecycline Drug Metabolism Action Pathway (SMP0143009, PW144677)